Ligand: fimosudil
Type: synthetic organic

Targets:
- Rho associated coiled-coil containing protein kinase 1 [ROCK1] (inhibitor, inhibition; pIC50 5.2; human; PMID 41794026)
- Rho associated coiled-coil containing protein kinase 2 [ROCK2] (inhibitor, inhibition, selective; pIC50 8.0; human; PMID 41794026)